Pathway figure: TGFB canonical signaling pathway
Paper: TGF-β: An Important Mediator of Allergic Disease and a Molecule with Dual Activity in Cancer Development. Belen Tirado-Rodriguez, et al. J Immunol Res. 2014;2014:318481. PMC4071855, F2
Possible Homo sapiens genes, matched automatically to the figure's text: TGFB1, TGFB2, TGFB3, SMAD1, SMAD4, SMAD5, SMAD6, SMAD7, SMAD9, SMAD2, SMAD3, MYC, TF, CDKN2B, MRPL28, SUB1, NXT1, H3P9, SNAI1, SNAI2, TWIST1

Caption: The TGF-β canonical signaling pathway. After the ligand binds to TβRII, the TGF-β receptors are dimerized and recruit Smad proteins. The Smad2 and/or Smad3 complex is phosphorylated by TβRI and forms a complex with Smad4. This complex subsequently translocates to the nucleus where it binds to specific transcription factors (TF) and induces the transcription of TGF-β dependent genes.
